Curated chemical-gene interactions, Comparative Toxicogenomics Database
Organism: Homo sapiens

Interactions in context:
- the compound binds to and results in decreased activity of ADORA2A protein (PMID 21210664)

Compound: phosphoric acid mono-(2-(4-(3,3-dimethylbutyrylamino)-3,5-difluorobenzoylimino)thiazol-3-ylmethyl) ester (MeSH C559609)
